ECM10 (SGD:S000000756)
GO-CAM causal activity model. Organism: Saccharomyces cerevisiae S288C.

Annotated activities:
- ECM10 has no recorded molecular function [no data found: GO_REF:0000015]
- ECM10 acts in protein import into mitochondrial matrix [direct assay: PMID 11150530]
Other statements:
- ECM10 (located in mitochondrial nucleoid) [direct assay: PMID 12943685]
- ECM10 (located in mitochondrion) [direct assay: PMID 11150530]
- ECM10 (located in mitochondrion) [high throughput direct assay: PMID 14576278]
- ECM10 (located in mitochondrion) [high throughput direct assay: PMID 16823961]
- ECM10 (located in mitochondrion) [high throughput direct assay: PMID 24769239]